Type: synthetic organic

Targets:
TRPM8 [Trpm8] (channel blocker, antagonist, non-selective; pIC50 4.7; mouse; PMID 14757700)
TRPV1 [Trpv1] (channel blocker, antagonist; pIC50 6.7; rat; PMID 11226139)
TRPV1 [TRPV1] (channel blocker, antagonist, non-selective; pIC50 7.4; human; PMID 11226139)

Ligand: capsazepine